Text mining of the figure suggests these Homo sapiens genes: LRP6, LRP5, CTNNB1, RHOA, AXIN2, CD44, CAV1, CAVIN1, EDA, ACTA2
Text mining of the figure suggests these Mus musculus genes: Lrp6, Lrp5, Ctnnb1, Rhoa, Axin2, Cd44, Cav1, Cavin1, Eda, Acta2

Caption: Proposed mechanisms associated with 10% XCDM-induced hTM cell stiffening and Wnt pathway activation-mediated rescue of cells from stiffening. (Left cellular compartment) Ten percent (10%) XCDM-induced cell stiffening is associated with increased active cytoplasmic TAZ, which may adversely interact with cytoplasmic β-catenin, thereby dysregulating the latter's nuclear shuttling and/or its regulation of OB-cadherin, important for maintaining aqueous homeostasis. Decreased pGSK3β suggests probable subsequent degradation of cytoplasmic β-catenin. Further, elevated active cytoplasmic TAZ may directly prevent interaction of nuclear YAP with TEAD, and this may worsen with no ROCK activity. Consequently, suppression of key target genes and proteins of Wnt/β-catenin and YAP/TAZ pathways ensue, suggesting 10% XCDM stiffens hTM cells by dysregulating these two major mechanotransduction pathways. (Right cellular compartment) Activating the Wnt pathway via inhibiting GSK3β may shield β-catenin from cytoplasmic TAZ's inhibition, increase nuclear levels of β-catenin to activate Wnt target gene expression in rescuing hTM cells from 10% XCDM-induced stiffening. Further, activation of the Wnt pathway may enhance β-catenin-dependent increase of OB-cadherin in regulating cell-cell contacts important for aqueous homeostasis. 10% XCDM, 10% genipin-induced crosslinked trabecular meshwork cell-derived matrix; ACTA2, actin alpha 2; αSMA, α-smooth muscle actin; CAV1, caveolin1; CD44, cluster of differentiation 44; CTGF, connective tissue growth factor; FN, fibronectin; FN EDA, fibronectin extra-domain A isoform; GSK3β, glycogen synthase kinase-3 beta; LEF, lymphoid enhancer-binding factor; LRP5/6, lipoprotein receptor-related protein 5/6; pGSK3β, phosphorylated GSK3β; RhoA, Ras homolog family member A; ROCK, Rho-associated coiled-coil protein kinase; TAZ, transcriptional coactivator with a PDZ-binding motif; TCF, T-cell factor; TEAD, transcriptional enhancer factor-domain; YAP, Yes-associated protein.
Paper: Crosslinked Extracellular Matrix Stiffens Human Trabecular Meshwork Cells Via Dysregulating β-catenin and YAP/TAZ Signaling Pathways. Felix Yemanyi, et al. Invest Ophthalmol Vis Sci. 2020 Aug;61(10):41. PMC7452853, F11
Pathway figure: Proposed mechanisms associated with 10% XCDM-induced hTM cell stiffening and Wnt pathway activation-mediated rescue of cells from stiffening
